Pathway figure: Biosynthetic pathway for crocins in Crocus ancyrensis stigmas and tepals
Paper: Structural characterization of highly glucosylated crocins and regulation of their biosynthesis during flower development in Crocus. Oussama Ahrazem, et al. Front Plant Sci. 2015;6:971. PMC4632010, F1

Caption: Biosynthetic pathway for crocins in Crocus ancyrensis stigmas and tepals. PDS, phytoene desaturase; PSY, phytoene synthase; Z-ISO,15-cis-ζ-carotene isomerase; ZDS, ζ-carotene desaturase; CtrISO, carotene isomerase; LCY, lycopene β-cyclase; BCH, β-carotene hydroxylase enzymes; CaCCD2, carotenoid cleavage dioxygenase 2 from C. ancyrensis.
